SynGO synapse annotation of Eef1a2
GO-CAM causal activity model. Organism: Mus musculus.
Rationale: The supplemental table S1 contains 1264 proteins identified in the PSD preparation (Synaptic junctional protein preparation). EF1A2 interacts with newly synthesized proteins and promotes their proteasomal degradation.. Experimental description: Briefly adult mouse brains (2-16 months, 20 animals, 10 g wet weight) were homogenized ... p. 915
Gene products: Eef1a2

Annotated activities:
1. activity of Eef1a2 [PMID 16452087]
   occurs in: synapse (part of brain) [PMID 16452087]